Organism: Pseudomonas aeruginosa PAO1
Location: Cell inner membrane; Multi-pass membrane protein
General function: Involved in transporter activity
Specific function: Part of the binding-protein-dependent transport system for histidine; probably responsible for the translocation of the substrate across the membrane

Reactions:
L-Histidine + Adenosine triphosphate + Water => Adenosine diphosphate + Phosphate + Hydrogen ion + L-Histidine + ADP
L-Lysine + Adenosine triphosphate + Water => Adenosine diphosphate + Phosphate + Hydrogen ion + L-Lysine + ADP
L-histidine[periplasm] + H+[periplasm] => L-histidine[cytosol] + H+[cytosol]

Metabolites:
Adenosine triphosphate; ADP; Hydrogen ion; L-Arginine; L-Histidine; L-Lysine; Ornithine; Phosphate; Water

Gene Ontology:
Component: cell part; integral to membrane; intrinsic to membrane; membrane; membrane part
Function: transporter activity
Process: establishment of localization; transport

Protein: Histidine transport system permease protein hisM (hisM, PA2925)